Pathway: tetrahydrofolylpolyglutamate biosynthesis
Organism: Saccharomyces cerevisiae (strain AWRI796) (Baker's yeast)

Class: Cofactor biosynthesis

Member: Folylpolyglutamate synthase, gene MET7, UniProt E7KIA3, EC 6.3.2.17
  (6S)-5,6,7,8-tetrahydrofolyl-(gamma-L-Glu)(n) + L-glutamate + ATP = (6S)-5,6,7,8-tetrahydrofolyl-(gamma-L-Glu)(n+1) + ADP + phosphate + H(+) [RHEA:10580]
  Cofactors: a monovalent cation
  Location: Mitochondrion inner membrane. Mitochondrion matrix. Cytoplasm
  Function: Catalyzes conversion of folates to polyglutamate derivatives allowing concentration of folate compounds in the cell and the intracellular retention of these cofactors, which are important substrates for most of the folate-dependent enzymes that are involved in one-carbon transfer reactions involved in purine, pyrimidine and amino acid synthesis. Required for methionine synthesis and maintenance of intact mitochondrial DNA. Involved in telomere maintenance (By similarity).
  Evidence for the pathway: by similarity
